PSH1 (SGD:S000005415)
GO-CAM causal activity model. Organism: Saccharomyces cerevisiae S288C.

Annotated activities:
- PSH1 acts in ubiquitin-dependent protein catabolic process [mutant phenotype: PMID 21070970]
- PSH1 has ubiquitin-protein transferase activity [direct assay: PMID 21070971]
- PSH1 has zinc ion binding [automatically integrated combinatorial: PMID 30358795]
Other statements:
- PSH1 (located in chromosome, centromeric region) [direct assay: PMID 21070970]
- PSH1 (located in nucleus) [high throughput direct assay: PMID 14562095]